SUFU (SUFU negative regulator of hedgehog signaling)
Homo sapiens, CollecTRI2

Regulator class: transcription cofactor
Content: signed links from curated resources and from text mining of abstracts (ExTRI2); counts in brackets are statements of an increase or a decrease

Activated targets (18):
- FBXW4 (F-box and WD repeat domain containing 4): ExTRI2; PMID 16691619
- FGF5 (fibroblast growth factor 5): ExTRI2; PMID 26176320
- GSK3B (glycogen synthase kinase 3 beta): ExTRI2; PMID 28009972
- IFNG (interferon gamma): ExTRI2; PMID 33143723
- IL6 (interleukin 6): ExTRI2; PMID 33143723
- MYCN (MYCN proto-oncogene, bHLH transcription factor): ExTRI2; PMID 17452975
- PAX6 (paired box 6): ExTRI2; PMID 21451052
- PDGFRA (platelet derived growth factor receptor alpha): ExTRI2; PMID 24886827
- PTCH2 (patched 2): ExTRI2; PMID 17452975
- PTHLH (parathyroid hormone like hormone): ExTRI2; PMID 27039827
- RAX (retina and anterior neural fold homeobox): ExTRI2; PMID 21451052
- RIOK3 (RIO kinase 3): ExTRI2 (2 up, 0 down); PMID 24018050
- S100A4 (S100 calcium binding protein A4): ExTRI2; PMID 33143723
- SFRP1 (secreted frizzled related protein 1): ExTRI2; PMID 17452975
- SHH (sonic hedgehog signaling molecule): ExTRI2 (2 up, 0 down); PMID 33499884, 34021128
- SOX1 (SRY-box transcription factor 1): ExTRI2; PMID 26176320
- SP7 (Sp7 transcription factor): ExTRI2; PMID 28794157
- VSX2 (visual system homeobox 2): ExTRI2; PMID 21451052

Repressed targets (29):
- ACSL4 (acyl-CoA synthetase long chain family member 4): ExTRI2 (0 up, 2 down); PMID 35800779
- BCL2 (BCL2 apoptosis regulator): ExTRI2 (1 up, 2 down); PMID 37477952, 23686138, 28945232
- BCL2L1 (BCL2 like 1): ExTRI2; PMID 28945232
- CCND1 (cyclin D1): ExTRI2 (1 up, 1 down); PMID 18813803, 17452975
- CCND2 (cyclin D2): ExTRI2; PMID 18813803
- CTNNB1 (catenin beta 1): ExTRI2; PMID 32226648
- DKK1 (dickkopf Wnt signaling pathway inhibitor 1): ExTRI2; PMID 36598878
- FGF19 (fibroblast growth factor 19): ExTRI2; PMID 32737167
- FGF4 (fibroblast growth factor 4): ExTRI2; PMID 26001200
- FGF8 (fibroblast growth factor 8): ExTRI2 (0 up, 4 down); PMID 31932349, 21289193, 26001200
- FOXA2 (forkhead box A2): ExTRI2; PMID 18813803
- FOXC2 (forkhead box C2): ExTRI2; PMID 18813803
- FOXP3 (forkhead box P3): ExTRI2; PMID 18813803
- FOXQ1 (forkhead box Q1): ExTRI2; PMID 18813803
- GLI1 (GLI family zinc finger 1): ExTRI2 (9 up, 33 down); PMID 10564661, 37477952, 31499014, 18829525, 25373737, 18813803, 26001200, 26176320 and 33 more
- GLI2 (GLI family zinc finger 2): ExTRI2 (1 up, 8 down); PMID 23034632, 31000813, 31932349, 36252002, 25760946, 28794157, 26001200, 16316410 and 3 more
- GLI3 (GLI family zinc finger 3): ExTRI2 (1 up, 4 down); PMID 25760946, 21289193, 26001200, 19622347, 19371734, 28794157
- GLIS3 (GLIS family zinc finger 3): ExTRI2; PMID 21543335
- HAND2 (heart and neural crest derivatives expressed 2): ExTRI2 (0 up, 2 down); PMID 26001200
- HHIP (hedgehog interacting protein): ExTRI2; PMID 24886827
- INS (insulin): ExTRI2; PMID 21543335
- JAG2 (jagged canonical Notch ligand 2): ExTRI2; PMID 18813803
- MCL1 (MCL1 apoptosis regulator, BCL2 family member): ExTRI2; PMID 28945232
- MMP3 (matrix metallopeptidase 3): ExTRI2; PMID 32226648
- PTCH1 (patched 1): ExTRI2 (0 up, 4 down); PMID 24886827, 31499014, 26001200, 26176320
- RUNX2 (RUNX family transcription factor 2): ExTRI2 (1 up, 1 down); PMID 28794157, 18813803
- TNFSF11 (TNF superfamily member 11): ExTRI2; PMID 36598878
- TRAF6 (TNF receptor associated factor 6): ExTRI2 (0 up, 2 down); PMID 37441604
- YAP1 (Yes1 associated transcriptional regulator): ExTRI2; PMID 35800779

Targets with no sign in the literature, given a negative sign by the database's default rules (4):
- ZNF300 (zinc finger protein 300): ExTRI2; PMID 21543335
- FOXM1 (forkhead box M1): ExTRI2; PMID 29371981
- ATOH1 (atonal bHLH transcription factor 1): ExTRI2; PMID 36252002
- GPR161 (G protein-coupled receptor 161): ExTRI2; PMID 36961676
